Pathway figure: S100A4 Promotes BCG-Induced Pyroptosis of Macrophages by Activating the NFKB/NLRP3 Inflammasome Signaling Pathway
Paper: S100A4 Promotes BCG-Induced Pyroptosis of Macrophages by Activating the NF-κB/NLRP3 Inflammasome Signaling Pathway. Mengyuan Li, et al. Int J Mol Sci. 2023 Aug;24(16). PMC10454862, F10
Candidate Homo sapiens genes, from OCR of the figure and alias matching: S100A4, NLRP3, GSDMD

Caption: Schematic diagram of S100A4 promoting BCG-induced pyroptosis in THP-1 macrophages through activation of the NF-κB/NLRP3 inflammasome signaling pathway
